Target: SPMAP2
Organism: Homo sapiens
Identifier: Q9P2T0
Protein name: Sperm microtubule associated protein 2

Regulation collected from pathway and interaction resources:
1. Binding partners, no direction known: CCT5 [HPRD, Lit-BM-17; PMID 10747865]; FHL3 [HuRI, IntAct; PMID 31515488, 32296183]; MDFI [HPRD, IntAct, SPIKE; PMID 16189514, 19060904, 16713569]

Intercellular roles and location: intracellular